Equation: 3-dehydro-4-O-phospho-L-erythronate + H(+) = dihydroxyacetone phosphate + CO2
Left side:
- 3-dehydro-4-O-phospho-L-erythronate [(S)-2-hydroxy-3-oxo-4-(phosphonatooxy)butanoate(3−)]: CHEBI:136592; formula C4H4O8P, charge -3; SMILES O=C([O-])[C@@H](O)C(=O)COP(=O)([O-])[O-]
- H(+) [hydron]: CHEBI:15378; formula H, charge 1; SMILES [H+]
Right side:
- dihydroxyacetone phosphate [glycerone phosphate(2−)]: CHEBI:57642; formula C3H5O6P, charge -2; SMILES O=C(CO)COP(=O)([O-])[O-]
- CO2 [carbon dioxide]: CHEBI:16526; formula CO2, charge 0; SMILES O=C=O
Reaction SMILES (left to right): O=C([O-])[C@@H](O)C(=O)COP(=O)([O-])[O-].[H+]>>O=C(CO)COP(=O)([O-])[O-].O=C=O
Status: approved, chemically balanced.

Enzymes curated in Swiss-Prot (5 proteins, 5 organisms):
- Cupriavidus necator (strain ATCC 17699 / DSM 428 / KCTC 22496 / NCIMB 10442 / H16 / Stanier 337) (Ralstonia eutropha): otnC (Q0KBC9; experimental; PMID:27402745)
- Escherichia coli O6:H1 (strain CFT073 / ATCC 700928 / UPEC): otnC (A0A0H2VA12; experimental; PMID:27402745)
- Haemophilus influenzae (strain ATCC 51907 / DSM 11121 / KW20 / Rd): otnC (Q57199; experimental; PMID:27402745)
- Pectobacterium atrosepticum (strain SCRI 1043 / ATCC BAA-672) (Erwinia carotovora subsp. atroseptica): otnC (Q6CZ24; experimental; PMID:27402745)
- Escherichia coli (strain K12): otnC (Q46890; by similarity)

Literature: PMID:27402745

Enzyme classification: EC 4.1.1.104, 3-dehydro-4-phosphotetronate decarboxylase
Cross-references: MetaCyc RXN-18588; KEGG R11716
Comment: RHEA:52404 par of RHEA:52396 In some species this reaction is catalyzed by an enzyme but it does also occur spontaneously.
Rhea entry RHEA:52404.
